Pathway figure: Signaling pathways downstream of HVEM, LIGHT, and their binding partners are shown
Paper: Regulating the mucosal immune system: the contrasting roles of LIGHT, HVEM, and their various partners. Marcos W. Steinberg, et al. Semin Immunopathol. ;31(2):207-221. PMC2766922, F2
Possible Homo sapiens genes, matched automatically to the figure's text: BCR, BTLA, GRB2, CD160, TRAF3, TRAF2, NEB

Caption: Signaling pathways downstream of HVEM, LIGHT, and their binding partners are shown. Hypothetical pathways are shown with a question mark. Signaling downstream of the LTβR activates the alternative NF-κB pathway that acts through the NF-κB inducing kinase (NIK)
